RHEA:60456: UTP + ATP = 3',3'-cUAMP + 2 diphosphate

Left side:
- UTP [UTP(4−)]: CHEBI:46398; formula C9H11N2O15P3, charge -4; SMILES O=c1ccn([C@@H]2O[C@H](COP(=O)([O-])OP(=O)([O-])OP(=O)([O-])[O-])[C@@H](O)[C@H]2O)c(=O)[nH]1
- ATP [ATP(4−)]: CHEBI:30616; formula C10H12N5O13P3, charge -4; SMILES Nc1ncnc2c1ncn2[C@@H]1O[C@H](COP(=O)([O-])OP(=O)([O-])OP(=O)([O-])[O-])[C@@H](O)[C@H]1O
Right side:
- 3',3'-cUAMP [3',3'-cUAMP(2−)]: CHEBI:143809; formula C19H21N7O14P2, charge -2; SMILES Nc1ncnc2c1ncn2[C@@H]1O[C@@H]2COP(=O)([O-])O[C@H]3[C@@H](O)[C@H](n4ccc(=O)[nH]c4=O)O[C@@H]3COP(=O)([O-])O[C@H]2[C@H]1O
- 2 x diphosphate [diphosphate(3−)]: CHEBI:33019; formula HO7P2, charge -3; SMILES O=P([O-])([O-])OP(=O)([O-])O
Reaction SMILES (left to right): O=C1C=CN([C@@H]2O[C@H](COP(=O)([O-])OP(=O)([O-])OP(=O)([O-])[O-])[C@@H](O)[C@H]2O)C(=O)N1.NC1=NC=NC2=C1N=CN2[C@@H]1O[C@H](COP(=O)([O-])OP(=O)([O-])OP(=O)([O-])[O-])[C@@H](O)[C@H]1O>>NC1=NC=NC2=C1N=CN2[C@@H]1O[C@@H]2COP(=O)([O-])O[C@H]3[C@@H](O)[C@H](N4C=CC(=O)NC4=O)O[C@@H]3COP(=O)([O-])O[C@H]2[C@H]1O.O=P([O-])([O-])OP(=O)([O-])O.O=P([O-])([O-])OP(=O)([O-])O
Status: approved, chemically balanced.

Enzymes curated in Swiss-Prot (5 proteins, 5 organisms):
- Escherichia albertii: cdnB, Cyclic GMP-AMP synthase (P0DXA3; physiological direction left-to-right; experimental; PMID:30787435)
- Escherichia coli: cdnE, Cyclic UMP-AMP synthase (Q6XGD5; physiological direction left-to-right; experimental; PMID:30787435)
- Rhodothermus marinus (strain SG0.5JP17-172): cdnE, Cyclic UMP-AMP synthase (G2SLH8; physiological direction left-to-right; experimental; PMID:30787435)
- Stylophora pistillata (Smooth cauliflower coral): cGLR1, Cyclic GMP-AMP synthase-like receptor 1 (A0A2B4RP11; physiological direction left-to-right; experimental; PMID:37379839)
- Yersinia aleksiciae: cdnE, Cyclic dinucleotide synthase CdnE (P0DXA5; physiological direction left-to-right; experimental; PMID:34784509)

Literature: PMID:37379839, PMID:30787435
